# ATP:D-glucosamine 6-phosphotransferase
KEGG reaction R01961

Equation:
ATP + D-Glucosamine <=> ADP + D-Glucosamine 6-phosphate

Compounds:
ATP (C00002, C10H16N5O13P3)
ADP (C00008, C10H15N5O10P2)
D-Glucosamine (C00329, C6H13NO5)
D-Glucosamine 6-phosphate (C00352, C6H14NO8P)

Substrate-product pairs:
ATP / ADP (RC00002)
D-Glucosamine / D-Glucosamine 6-phosphate (RC00017)

Pathways:
Amino sugar and nucleotide sugar metabolism (map00520)
Metabolic pathways (map01100)
Biosynthesis of nucleotide sugars (map01250)

Enzymes:
hexokinase (EC 2.7.1.1)
glucosamine kinase (EC 2.7.1.8)

Orthologs:
hexokinase (HK, K00844): human HK1, HK2, HK3, HKDC1; budding yeast GLK1, EMI2, HXK1, HXK2, NGK1; Arabidopsis HXK3, HKL1, HXK2, ATHXK4, HXK1, HKL3
glucosamine kinase (gspK, K18676)

Cross-references:
RHEA: 10951
